Subunit: IZUMO1R
Organism: Homo sapiens

Complexes listed under this subunit:
- IZUMO1R x4 [PDB; PDB:5f4q, PDB:5jkb, PDB:5jka]